EC 2.7.7.13: mannose-1-phosphate guanylyltransferase

Other names: GDP-mannose pyrophosphorylase; GTP-mannose-1-phosphate guanylyltransferase
Class: Transferases (EC 2.-.-.-) > Transferring phosphorus-containing groups (EC 2.7.-.-) > Nucleotidyltransferases (EC 2.7.7.-)
Reaction catalysed:
- alpha-D-mannose 1-phosphate + GTP + H(+) = GDP-alpha-D-mannose + diphosphate
Rhea reactions: alpha-D-mannose 1-phosphate + GTP + H(+) = GDP-alpha-D-mannose + diphosphate (RHEA:15229)
Comments:
- The bacterial enzyme can also use ITP and dGTP as donors.
Cofactors recorded on its proteins: Mg(2+) (11), Co(2+) (4)
Pathways recorded on its proteins:
- Nucleotide-sugar biosynthesis; GDP-alpha-D-mannose biosynthesis; GDP-alpha-D-mannose from alpha-D-mannose 1-phosphate (GTP route) (58)
- Nucleotide-sugar biosynthesis; GDP-alpha-D-mannose biosynthesis; alpha-D-mannose 1-phosphate from D-fructose 6-phosphate (6)
- Bacterial outer membrane biogenesis; LPS O-antigen biosynthesis (5)
- Cell wall biogenesis (1)

Swiss-Prot proteins (60 in 48 organisms):
- Arabidopsis thaliana (Mouse-ear cress): CYT1 (O22287), At3g55590 (Q9M2S0), At4g30570 (Q8H1Q7)
- Aspergillus fumigatus (strain ATCC MYA-4609 / CBS 101355 / FGSC A1100 / Af293) (Neosartorya fumigata): mpg1 (Q4U3E8)
- Aspergillus nidulans (strain FGSC A4 / ATCC 38163 / CBS 112.46 / NRRL 194 / M139) (Emericella nidulans): mpg1 (Q5B1J4)
- Aspergillus oryzae (strain ATCC 42149 / RIB 40) (Yellow koji mold): mpg1 (Q2UJU5)
- Bos taurus (Bovine): GMPPB (Q2YDJ9)
- Caenorhabditis briggsae: CBG06266 (Q61S97)
- Caenorhabditis elegans: tag-335 (A3QMC8)
- Candida albicans (strain SC5314 / ATCC MYA-2876) (Yeast): MPG1 (O93827)
- Candida glabrata (strain ATCC 2001 / BCRC 20586 / JCM 3761 / NBRC 0622 / NRRL Y-65 / CBS 138) (Yeast) (Nakaseomyces glabratus): MPG1 (Q9Y725), MPG1 (Q6FRY2)
- Cryptococcus deneoformans (strain B-3501A) (Cryptococcus neoformans var. neoformans serotype D): MPG1 (P0CO21)
- Cryptococcus deneoformans (strain JEC21 / ATCC MYA-565) (Cryptococcus neoformans var. neoformans serotype D): MPG1 (P0CO20)
- Danio rerio (Zebrafish) (Brachydanio rerio): gmppb (Q6DBU5)
- Debaryomyces hansenii (strain ATCC 36239 / CBS 767 / BCRC 21394 / JCM 1990 / NBRC 0083 / IGC 2968) (Yeast) (Torulaspora hansenii): MPG1 (Q6BN12)
- Dictyostelium discoideum (Social amoeba): gmppB (Q54K39)
- Drosophila melanogaster (Fruit fly): Gmppb (Q7JZB4)
- Drosophila pseudoobscura pseudoobscura (Fruit fly): GA10892 (Q295Y7)
- Eremothecium gossypii (strain ATCC 10895 / CBS 109.51 / FGSC 9923 / NRRL Y-1056) (Yeast) (Ashbya gossypii): MPG1 (Q752H4)
- Escherichia coli: manC (P37741), manC (P37753)
- Escherichia coli (strain K12): manC (P24174)
- Escherichia coli O157:H7: manC1 (Q8X7P1), manC2 (O85342)
- Gibberella zeae (strain ATCC MYA-4620 / CBS 123657 / FGSC 9075 / NRRL 31084 / PH-1) (Wheat head blight fungus) (Fusarium graminearum): MPG1 (Q4I1Y5)
- Homo sapiens (Human): GMPPB (Q9Y5P6)
- Klebsiella pneumoniae: manC (Q48462)
- Kluyveromyces lactis (strain ATCC 8585 / CBS 2359 / DSM 70799 / NBRC 1267 / NRRL Y-1140 / WM37) (Yeast) (Candida sphaerica): MPG1 (Q70SJ2)
- Mus musculus (Mouse): Gmppb (Q8BTZ7)
- Mycobacterium tuberculosis (strain ATCC 25618 / H37Rv): manB (L7N6A5)
- Neurospora crassa (strain ATCC 24698 / 74-OR23-1A / CBS 708.71 / DSM 1257 / FGSC 987): mpg-1 (Q7RVR8)
- Oryza sativa subsp. japonica (Rice): Os03g0268400 (Q84JH5), Os01g0847200 (Q941T9), Os08g0237200 (Q6Z9A3)
- Pichia angusta (Yeast) (Hansenula polymorpha): MPG1 (Q9P8N0)
- Pseudomonas aeruginosa (strain ATCC 15692 / DSM 22644 / CIP 104116 / JCM 14847 / LMG 12228 / 1C / PRS 101 / PAO1): algA (P07874)
- Pseudomonas fluorescens: algA (P59785)
- Pseudomonas putida (strain ATCC 47054 / DSM 6125 / CFBP 8728 / NCIMB 11950 / KT2440): algA (Q88ND5)
- Pseudomonas syringae pv. tomato (strain ATCC BAA-871 / DC3000): algA (Q887Q9)
- Saccharomyces cerevisiae (strain ATCC 204508 / S288c) (Baker's yeast): PSA1 (P41940)
- Salmonella montevideo: manC (Q01410)
- Salmonella muenchen: rfbM (Q00473)
- Salmonella typhimurium (strain LT2 / SGSC1412 / ATCC 700720): manC (P26340), rfbM (P26404)
- Schizosaccharomyces pombe (strain 972 / ATCC 24843) (Fission yeast): mpg1 (O74484), SPBC13G1.02 (O60064)
- Sinorhizobium fredii (strain NBRC 101917 / NGR234): noeJ (P55357)
- Sulfolobus acidocaldarius (strain ATCC 33909 / DSM 639 / JCM 8929 / NBRC 15157 / NCIMB 11770): mpg1 (P37820)
- Sus scrofa (Pig): GMPPB (P0C5I2)
- Trichoderma reesei (Filamentous fungus) (Hypocrea jecorina): mpg1 (O74624)
- Vibrio cholerae serotype O1 (strain ATCC 39315 / El Tor Inaba N16961): rfbA (Q07024)
- Xanthomonas campestris pv. campestris (strain ATCC 33913 / DSM 3586 / NCPPB 528 / LMG 568 / P 25): xanB (P0C7J3)
- Xanthomonas campestris pv. campestris (strain B100): xanB (B0RVK6)
- Xenopus laevis (African clawed frog): gmppa-a (Q6DKE9), gmppa-b (Q66KG5), gmppb-a (Q68EY9), gmppb-b (A2VD83)
- Xenopus tropicalis (Western clawed frog) (Silurana tropicalis): gmppb (Q68EQ1)
- Yarrowia lipolytica (strain CLIB 122 / E 150) (Yeast) (Candida lipolytica): MPG1 (Q6CCU3)
